TmCactin plays an important role in Gram-negative and -positive bacterial infection by regulating expression of 7 AMP genes in Tenebrio molitor
TmCactin plays an important role in Gram-negative and -positive bacterial infection by regulating expression of 7 AMP genes in Tenebrio molitor. Yong Hun Jo, et al. Sci Rep. 2017;7:46459. PMC5394457, F6

(A) Upon activation of Toll signaling by Gram-positive and Gram-negative bacteria infection, Cactin in the cytosol binds to Cactus and mediates the release of Dif and Dorsal from Cactus, allowing their translocation into the nucleus and activation of AMP genes. (B) Depletion of TmCactin mRNA causes Dif and Dorsal to be retained in the cytoplasm by Cactus, preventing their entry into the nucleus and activation of AMP gene expression.
